dactolisib
organism not stated, Comparative Toxicogenomics Database, MeSH C531198

Dactolisib results in decreased activity of protein:
- MTOR, PIK3C2A, PIK3C2B, PIK3C3, PIK3CA, PIK3CB, PIK3CD, PIK3CG (PMID 20129775)

Effects on cell and tissue processes:
- [dactolisib co-treated with Chloroquine] results in increased apoptotic process, in Neuroglia, Tumor Cells, Cultured (PMID 21266843)
